Zolmitriptan Drug Metabolism Action Pathway (SMP0142774, PW144442)

Organism: Homo sapiens
Category: Metabolite Pathway / Drug Action

Compounds and other labels in the diagram
Zolmitriptan